CDP-diacylglycerol pyrophosphatase (gene CDH, UniProt Q9ZKX9, HMDBP12721); also called CDP-diacylglycerol phosphatidylhydrolase, CDP-diglyceride hydrolase

Organism: Helicobacter pylori J99
EC: 3.6.1.26
Domains: CDH (PF02611)

Pathways
Biosynthesis of secondary metabolites (map01110); CDP-diacylglycerol degradation; Glycerophospholipid metabolism (map00564)

Associated metabolites
CDP-1

Gene Ontology
Biological process: CDP-diacylglycerol catabolic process; phospholipid biosynthetic process
Cellular component: integral to membrane; plasma membrane
Molecular function: CDP-diacylglycerol diphosphatase activity

References
PMID 9923682